Motor activity regulation enabled by minar1 Drer
Organism: Danio rerio
Type: Gene Ontology causal activity model

Activities:
1. activity of minar1 [PMID 34309811]
   is causally upstream of or within motor behavior [PMID 34309811]

Gene products: minar1